IRAK4-MYD88 complex
Homo sapiens, CORUM

Receptor clustering is required to initiate signal transduction by the Toll-like receptor 4.

Synonyms: Myddosome; MyD88-IRAK4 complex
Functions: pattern recognition receptor signaling pathway; toll-like receptor signaling pathway; MyD88-dependent toll-like receptor signaling pathway; defense response; toll-like receptor 4 signaling pathway; innate immune response; positive regulation of NF-kappaB transcription factor activity
Cell line: in vitro
Purification: mass spectrometry studies of complexes; molecular sieving; x-ray crystallography
Reference: PMID 19592493

Subunits (2):
- IRAK4 (interleukin 1 receptor associated kinase 4): Interleukin-1 receptor-associated kinase 4
- MYD88 (MYD88 innate immune signal transduction adaptor): Myeloid differentiation primary response protein MyD88
